UMP biosynthesis via de novo pathway in Streptococcus agalactiae serotype III (strain NEM316)

Class: Pyrimidine metabolism

Member: Putative dihydroorotate dehydrogenase A (fumarate), gene pyrD (gbs0553), UniProt Q8E6L0, EC 1.3.98.1
  (S)-dihydroorotate + fumarate = orotate + succinate [RHEA:30059]
  Cofactors: FMN
  Location: Cytoplasm
  Function: Catalyzes the conversion of dihydroorotate to orotate with fumarate as the electron acceptor.

Sub-pathway: (S)-dihydroorotate from bicarbonate
Step 1 of 3: Carbamoyl phosphate synthase small chain, gene carA (gbs1078), UniProt P63731, EC 6.3.5.5
  hydrogencarbonate + L-glutamine + 2 ATP + H2O = carbamoyl phosphate + L-glutamate + 2 ADP + phosphate + 2 H(+) [RHEA:18633]
  L-glutamine + H2O = L-glutamate + NH4(+) [RHEA:15889]
  Evidence for the pathway: by sequence model
Step 1 of 3: Carbamoyl phosphate synthase large chain, gene carB (gbs1077), UniProt Q8E5F5, EC 6.3.4.16, 6.3.5.5
  hydrogencarbonate + L-glutamine + 2 ATP + H2O = carbamoyl phosphate + L-glutamate + 2 ADP + phosphate + 2 H(+) [RHEA:18633]
  hydrogencarbonate + NH4(+) + 2 ATP = carbamoyl phosphate + 2 ADP + phosphate + 2 H(+) [RHEA:18029]
  Cofactors: Mg(2+), Mn(2+)
  Function: Large subunit of the glutamine-dependent carbamoyl phosphate synthetase (CPSase). CPSase catalyzes the formation of carbamoyl phosphate from the ammonia moiety of glutamine, carbonate, and phosphate donated by ATP, constituting the first step of 2 biosynthetic pathways, one leading to arginine and/or urea and the other to pyrimidine nucleotides. The large subunit (synthetase) binds the substrates ammonia (free or transferred from glutamine from the small subunit), hydrogencarbonate and ATP and carries out an ATP-coupled ligase reaction, activating hydrogencarbonate by forming carboxy phosphate which reacts with ammonia to form carbamoyl phosphate.
  Evidence for the pathway: by sequence model
Step 2 of 3: Aspartate carbamoyltransferase catalytic subunit, gene pyrB (gbs1079), UniProt Q8E5F3, EC 2.1.3.2
  carbamoyl phosphate + L-aspartate = N-carbamoyl-L-aspartate + phosphate + H(+) [RHEA:20013]
  Evidence for the pathway: by sequence model

Sub-pathway: UMP from orotate
Step 1 of 2: Orotate phosphoribosyltransferase, gene pyrE (gbs1081), UniProt P65917, EC 2.4.2.10
  orotidine 5'-phosphate + diphosphate = orotate + 5-phospho-alpha-D-ribose 1-diphosphate [RHEA:10380]
  Cofactors: Mg(2+)
  Evidence for the pathway: by sequence model
Step 2 of 2: Orotidine 5'-phosphate decarboxylase, gene pyrF (gbs1082), UniProt Q8E5F0, EC 4.1.1.23
  orotidine 5'-phosphate + H(+) = UMP + CO2 [RHEA:11596]
  Function: Catalyzes the decarboxylation of orotidine 5'-monophosphate (OMP) to uridine 5'-monophosphate (UMP).
  Evidence for the pathway: by sequence model
